Ortholog: HTLV-1 integrase
KEGG ortholog K25056
Symbol: IN

Pathways:
Viral genome structure (map03230)
Viral replication (map03240)
Human T-cell leukemia virus 1 infection (map05166)

Functional classification:
KEGG Orthology (KO) > Brite Hierarchies > Viral protein families > Viral proteins
Viral proteins > ssRNA-RT viruses > Human T-cell leukemia virus

References:
Balakrishnan M and Jonsson CB. Functional identification of nucleotides conferring substrate specificity to retroviral integrase reactions. J Virol 71:1025-35 (1997) PMID:8995622
